Proposed model for the mitogen-activated protein kinase kinase 4 (MEK4) regulation of human prostate cell motility and for its inhibition by genistein
MEK4 Function, Genistein Treatment, and Invasion of Human Prostate Cancer Cells. Li Xu, et al. J Natl Cancer Inst. 2009 Aug 19;101(16):1141-1155. PMC2728746, F7

Proposed model for the mitogen-activated protein kinase kinase 4 (MEK4) regulation of human prostate cell motility and for its inhibition by genistein. Left) High motility phenotype. Transforming growth factor β (TGFβ) activates MEK4. Activated MEK4 in turn activates downstream effector proteins, including p38 mitogen-activated protein kinase (MAPK) (), MAPK-activated protein kinase 2 (MAPKAPK2) (), and heat shock protein 27 (HSP27) (), all of which act to increase expression of matrix metalloproteinase-2 (MMP-2) and cell invasion. Smad3 can be activated by p38 MAPK () or by the TGFβ superfamily receptors, activin-like kinase receptor (ALK)-5 and type II TGFβ receptor (TGFβRII) (). The proinvasive action of Smad3 is mitigated by the anti-invasion action of Smad1 (). Smad1 is constitutively activated by endoglin (ENG) in an ALK-2–dependent fashion (). Under the combined influence of proinvasion MEK4 and Smad3 signaling and of anti-invasion Smad1 signaling, cells have a high-motility phenotype characterized by high invasion and metastatic potential (), which in turn causes mortality from prostate cancer. Right) Genistein treatment and low-motility phenotype. When genistein is present, it binds to and inhibits MEK4 kinase activity. Genistein-mediated decreases in MEK4 kinase activity in turn blocks activation of p38 MAPK (), MAPKAPK2 (), and HSP27 (), all of which of block TGFβ-mediated increases in MMP-2 and cell invasion. In addition, genistein activates the antimotility action of Smad1, in a manner that is dependent on ALK-2 kinase activity (). Genistein's action serves to inhibit proinvasion MEK4 and Smad3 signaling and to enhance anti-invasion Smad1 signaling, resulting in cells with a low-motility phenotype characterized by low invasion and metastatic potential (), which in turn decreases mortality from prostate cancer (,). − = inhibitory activity of genistein on a molecular pathway; + = stimulatory activity of genistein on a molecular pathway; ↓ = inhibition of individual cellular and systemic processes by genistein; ↑ = stimulation of individual cellular and systemic processes by genistein; TGFβRI = type I TGFβ receptor.

Automatic matches of the figure's words to Homo sapiens gene names (unchecked): SMAD3, SMAD1, MAPKAPK2, ENG
